Cdkn2d (MGI:MGI:105387)
GO-CAM causal activity model. Organism: Mus musculus.

Annotated activities:
- Cdkn2d acts causally upstream of or within sensory perception of sound [PMID 12717441]
- Cdkn2d acts causally upstream of or within negative regulation of cell cycle G1/S phase transition [PMID 7739547]
- Cdkn2d has protein kinase binding; input Cdk4 [PMID 7739547]
- Cdkn2d has protein kinase binding; input Cdk6 [PMID 7739547]
Other statements:
- Cdkn2d (part of cyclin D2-CDK4 complex) [PMID 7739547]